Curated chemical-gene interactions, Comparative Toxicogenomics Database
Organism: Mus musculus

The compound results in decreased activity of protein:
- Pdxk, Tdo2 (PMID 2547861)

The compound analog results in decreased susceptibility to protein:
- Il2 (PMID 8349949)

The compound results in decreased susceptibility to protein:
- Il2 (PMID 8349949)

Interactions in context:
- the compound binds to and results in increased activity of AHR protein (PMID 9853009)
- the compound inhibits the reaction [Lipopolysaccharides results in increased expression of IFNB1 mRNA] (PMID 15907790, 18177342)
- the compound inhibits the reaction [Lipopolysaccharides results in increased expression of IFNB1 protein] (PMID 15907790)
- the compound inhibits the reaction [Lipopolysaccharides results in increased expression of IGH protein] (PMID 19447539)
- the compound inhibits the reaction [Lipopolysaccharides affects the localization of NFKB1 protein] (PMID 15907790)
- the compound inhibits the reaction [Lipopolysaccharides results in increased activity of NFKB1 protein] (PMID 17015962)
- the compound inhibits the reaction [Lipopolysaccharides results in increased expression of NOS2 mRNA] (PMID 15907790)
- the compound inhibits the reaction [Lipopolysaccharides results in increased expression of NOS2 protein] (PMID 15907790)
- Dithiothreitol inhibits the reaction [the compound inhibits the reaction [Lipopolysaccharides results in increased expression of NOS2 protein]] (PMID 15907790)
- Mercaptoethanol inhibits the reaction [the compound inhibits the reaction [Lipopolysaccharides results in increased expression of NOS2 protein]] (PMID 15907790)
- the compound inhibits the reaction [Lipopolysaccharides affects the localization of RELA protein] (PMID 15907790)

Effects on cell and tissue processes:
- the compound results in increased DNA methylation, in Embryo, Mammalian, Stem Cells (PMID 33865946)
- the compound results in decreased estrous cycle (PMID 27665777)
- the compound affects ovulation cycle process (PMID 27665777)

Compound: Carbaryl (MeSH D012721)
